# Miransertib mesylate (USAN)
KEGG drug D11508

## Properties
* Formula: C27H24N6. (CH4SO3)2
* Exact mass: 624.1825
* Mol weight: 624.74

## Efficacy
* Antineoplastic, AKT serine/threonine kinase inhibitor

## Targets
* AKT (PKB)

## Pathways of the targets
* PI3K-Akt signaling pathway (hsa04151)
* Pathways in cancer (hsa05200)

## Classification
* Target-based classification of drugs > Protein kinases > Serine/threonine kinases > AGC group > AKT (PKB)

## Comment
* Treatment of cancer and overgrowth diseases
* Chemical structure group: DG03026

## Cross-references
* CAS: 1817727-88-0
* PubChem: 384585484
